A glycan

[Properties]
Mass: 842.7
Composition: (Kdo)2 (Lgro-manHep)2

The glycan described above: (Kdo)2 (Lgro-manHep)2
KEGG glycan G13205
